# Tris(2-methyl-1-aziridinyl)phosphine oxide
KEGG compound C19556
Also called: Metepa

[Properties]
Formula: C9H18N3OP
Exact mass: 215.1187
Mol weight: 215.23

[Cross-references]
CAS: 57-39-6
PubChem: 124490228
ChEBI: 82556
